ERK and non-ERK mediated non-genomic AR signaling
Androgen receptor-mediated non-genomic regulation of prostate cancer cell proliferation. Ross S. Liao, et al. Transl Androl Urol. 2013 Sep;2(3):187-196. PMC4708176, F2

ERK and non-ERK mediated non-genomic AR signaling. ERK mediated non-genomic AR pathways are highlighted in solid line arrows. (I) AR interacts directly with the p85 regulatory subunit of phosphoinositide 3-kinase (PI3K) and activates Akt pathway. (II) AR interacts with Src resulting in Src activation of the adaptor protein, Shc, a known upstream regulator of the MAPK pathway. (III) AR interacts with Ras-Raf leading to sequential activation of Ras, Raf1 and MEK kinase converging on the phosphrylation of ERK. (IV) AR also utilizes PKC as a mediator of MAPK/ERK pathway activation. PKC kinase activity can be regulated by intracellular Ca2+ concentrations. Intracellular Ca2+ concentration may be modulated through plasma membrane G protein-coupled receptors (GPCRs), the sex hormone binding globulin receptor (SHBGR) and by a membrane-bound AR via up-regulation of cyclic adenosine monophosphate (cAMP) levels. Activated MAPK/ERK translocates to the nucleus, directly interacts with and phosphorylates transcription factors (TFs), such as Elk1, which coordinately regulates the expression of several genes involved in cell proliferation. Non-ERK mediated non-genomic ARpathways are highlighted in dash line arrows and include (V) PI3K/Akt/mTOR or (VI) forkhead box protein O1 (FOXO1) pathway activation. Akt activation may result in FOXO1 phosphorylation resulting in its retention in the cytoplasm and subsequent degradation. In addition, AR interacts with FOXO1 and impairs FOXO1 DNA binding ability and its ability to mediate pro-apoptotic pathways. (VII) Non-ERK signaling can also occur through activation of kinases such as protein kinase A (PKA), whose activation is regulated by intracellular Ca2+ concentration.

Text mining of the figure suggests these Homo sapiens genes: SHBG, AR, SRC, RAF1, MTOR, ELK1, TF, FOXO1
Text mining of the figure suggests these Mus musculus genes: Shbg, Ar, Src, ras, Raf1, Mtor, Foxo1
